A biochemical reaction

Equation
3'-Phosphoadenylyl sulfate + Psychosine <=> Adenosine 3',5'-bisphosphate + Psychosine sulfate

Compounds
3'-Phosphoadenylyl sulfate (C00053, C10H15N5O13P2S)
Adenosine 3',5'-bisphosphate (C00054, C10H15N5O10P2)
Psychosine (C01747, C24H47NO7)
Psychosine sulfate (C02744, C24H47NO10S)

Substrate-product pairs
3'-Phosphoadenylyl sulfate / Adenosine 3',5'-bisphosphate (RC00007)
Psychosine / Psychosine sulfate (RC00134)

Name of this reaction: 3'-phosphoadenylylsulfate:galactosylsphingosine sulfotransferase
KEGG reaction R03700

Enzymes
psychosine sulfotransferase (EC 2.8.2.13)

Cross-references
RHEA: 14140
